EC 1.11.1 (BRENDA)
BRENDA pathways: oxidative phosphorylation
MetaCyc pathways: D-lactate to cytochrome bo oxidase electron transfer; NADH to cytochrome bd oxidase electron transfer I; NADH to cytochrome bd oxidase electron transfer II; NADH to cytochrome bo oxidase electron transfer I; NADH to cytochrome bo oxidase electron transfer II; NADH to hydrogen peroxide electron transfer; aerobic respiration III (alternative oxidase pathway); firefly bioluminescence; glycerol-3-phosphate to cytochrome bo oxidase electron transfer; glycerol-3-phosphate to hydrogen peroxide electron transport; proline to cytochrome bo oxidase electron transfer; pyruvate to cytochrome bd oxidase electron transfer; pyruvate to cytochrome bo oxidase electron transfer; succinate to cytochrome bd oxidase electron transfer; succinate to cytochrome bo oxidase electron transfer; vindoline, vindorosine and vinblastine biosynthesis
KEGG pathways: Glutathione metabolism